Deep learning in pharmacogenomics: from gene regulation to patient stratification
Deep learning in pharmacogenomics: from gene regulation to patient stratification. Alexandr A Kalinin, et al. Pharmacogenomics. 2018 May;19(7):629-650. PMC6022084, F3

(A) First, deep neural networks are trained on various existing datasets and/or their combinations with known outcomes. (B) To perform prediction, unseen data of the same format as training samples are given to trained networks as inputs. (C) At the prediction step, a model produces outcome(s) that it was trained to predict during the training phase, for example, personalized drug response, probability of adverse events or novel pharmacogenomic variants and their pathway mapping. (D) Validation of the predicted responses occurs when true outcomes become available on various population stratification levels. For example, it can be individual patient treatment response, clinical trial results or new pharmaceutical study results. Data with observed true outcomes can again be used as a training set via a feedback loop, as shown.EHR: Electronic health records.
